Organism: Homo sapiens
Source: DisGeNet, disease

Members (4):
1. HLA-B, IL12B, MLX, NOS2

Category: Takayasu Arteritis